MNXR172421: reaction in the MetaNetX namespace

Reaction: mTOR_Raptor_FKBP38 (MNXM1099890) + PRAS40 (MNXM1099896) = mTOR_Raptor_PRAS40_FKBP38 (MNXM1099899)
Not balanced or not checked.
Compounds:
- mTOR_Raptor_FKBP38 (MNXM1099890; sabiorkM:30429)
- PRAS40 (MNXM1099896; sabiorkM:30437)
- mTOR_Raptor_PRAS40_FKBP38 (MNXM1099899; sabiorkM:30441)

The same reaction in each source database:
- SABIO-RK 14575: mTOR_Raptor_FKBP38 + PRAS40 = mTOR_Raptor_PRAS40_FKBP38
